Reaction: hydrogencarbonate [side 1] + prostaglandin H2 [side 2] = hydrogencarbonate [side 2] + prostaglandin H2 [side 1]
Mass and charge balanced. Transport between compartments.
Compounds:
- hydrogencarbonate (MNXM1094693; chebi:17544), CHO3, charge -1, SMILES [H]OC(=O)[O-]
- prostaglandin H2 (MNXM730289; chebi:57405), C20H31O5, charge -1, SMILES CCCCC[C@H](O)/C=C/[C@@H]1[C@@H](C/C=C\CCCC(=O)[O-])[C@@H]2C[C@H]1OO2

The same reaction in each source database:
- BiGG: Bicarbonate [extracellular] + Prostaglandin H2 [cytosol] = Bicarbonate [cytosol] + Prostaglandin H2 [extracellular]
- VMH: Bicarbonate [cytosol] + prostaglandin H2(1-) [extracellular] => Bicarbonate [extracellular] + prostaglandin H2(1-) [cytosol]

Names: Prostaglandin H2 transport

Source identifiers: BiGG PROSTGH2t, VMH PROSTGH2t
MetaNetX MNXR103205
